2-hydroxybenzoic acid glucose ester (cpd23501) in ModelSEED biochemistry

formula C13H16O8, charge 0, mass 300.0; SMILES O=C(O[C@@H]1O[C@H](CO)[C@@H](O)[C@H](O)[C@H]1O)c1ccccc1O; InChIKey XNHKMZHWRNMFCU-HMUNZLOLSA-N

Synonyms: 1-O-(2-hydroxybenzoyl)-beta-D-glucopyranose; 1-O-(o-hydroxybenzoyl)-beta-D-glucopyranose; 1-O-salicyl-beta-D-glucose; SA beta-D-glucose ester; SGE; beta-D-glucopyranose, 1-(2-hydroxybenzoate); beta-D-glucopyranosyl salicylate; glucosyl salicylate

MetaCyc CPD-12629; ChEBI 145681

Formed in:
- SALC + UDP-GLUCOSE <=> UDP + 2-hydroxybenzoic acid glucose ester (rxn22028, EC 2.4.1.-)
- UDP-glucose + SALC <=> UDP + 2-hydroxybenzoic acid glucose ester (rxn37087, EC 2.4.1.-)